MNXR177496: RXN-9551.c

Reaction: a petroselinoyl-[acp] (MNXM12624) + H2O (WATER) = (6Z)-octadecenoate (MNXM732329) + ACP (MNXM740696)
Not balanced or not checked.
Compounds:
- a petroselinoyl-[acp] (MNXM12624; metacycM:Petroselinoyl-ACPs), C32H57N3O9PS*2, charge -1, SMILES [*]N[C@@H](COP(=O)([O-])OCC(C)(C)[C@@H](O)C(=O)NCCC(=O)NCCSC(=O)CCCC/C=C\CCCCCCCCCCC)C([*])=O
- H2O (WATER; mnx:WATER), H2O, charge 0, SMILES [H]O[H]
- (6Z)-octadecenoate (MNXM732329; chebi:32375), C18H33O2, charge -1, SMILES CCCCCCCCCCC/C=C\CCCCC(=O)[O-]
- ACP (MNXM740696; seedM:cpd11493)
EC numbers: 3.1.2.14 (oleoyl-[acyl-carrier-protein] hydrolase)

The same reaction in each source database:
- ModelSEED rxn25656 (RXN-9551.c): H2O + Petroselinoyl-ACPs = 2 H+ + Petroselinic acid + ACP
